Pathway figure: Signal transduction and the pathway of phenylpropanoid synthesis in H. ventricosa
Paper: Joint transcriptomic and metabolomic analysis reveals the mechanism of low-temperature tolerance in Hosta ventricosa. QianQian Zhuang, et al. PLoS One. 2021;16(11):e0259455. PMC8565764, F6
Possible Homo sapiens genes, matched automatically to the figure's text: CCR1, DND1, ICE1
